MNXR201696: reaction in the MetaNetX namespace

Reaction: N-methyl-L-proline [side 1] + 2 Na(+) [side 1] + chloride [side 1] = N-methyl-L-proline [side 2] + 2 Na(+) [side 2] + chloride [side 2]
Mass and charge balanced. Transport between compartments.

The same reaction in each source database:
- Rhea 72231: N-methyl-L-proline(out) + chloride(out) + 2 Na(+)(out) = N-methyl-L-proline(in) + chloride(in) + 2 Na(+)(in)
